Pathway figure: Dual-Function RNA Regulators in Bacteria
Paper: Dual-Function RNA Regulators in Bacteria. Carin K. Vanderpool, et al. Biochimie. ;93(11):1943-1949. PMC3185123, F2
Automatic matches of the figure's words to Homo sapiens gene names (unchecked): MAP6, HPR, PAEP, AMELX

Caption: Non-metabolizable sugar-phosphates including αMG (blue hexagons) and 2DG (purple hexagons) are internalized through the PtsG and ManXYZ PTS transporters, respectively. αMG-6-phosphate and 2DG-6-phosphate accumulate intracellularly. This condition creates an unknown stress signal (orange sun) that is recognized by the transcription factor SgrR, which then activates transcription of sgrST. SgrS binds Hfq and base pairs with ptsG and manXYZ mRNAs to negatively regulate their translation and promote their degradation via RNase E. Production of SgrT inhibits glucose transport via a separate pathway. The current hypothesis is that SgrT interacts with glucose-specific transport machinery (PtsG) and inhibits its activity. The two functions of SgrS promote recovery from stress by reducing the accumulation of growth-inhibitory phosphosugars.
